Category: Down Syndrome, Partial Trisomy 21
Organism: Homo sapiens
Source: DisGeNet, disease

Members (13):
CALCA, CXCL8, GATA1, GSTM2, MTHFR, NTF3, PRDX2, PRDX6, RCAN1, S100B, SLC19A1, SOD1, VIP